LPCAT2 (Lysophosphatidylcholine acyltransferase 2, Q7L5N7), Homo sapiens

Lipid metabolism enzyme curated in SwissLipids (SLP:000000279). Curated reactions: 12.

- (9Z)-octadecenoyl-CoA + 1-hexadecanoyl-sn-glycero-3-phosphate => CoA + 1-hexadecanoyl-2-(9Z-octadecenoyl)-sn-glycero-3-phosphate [RHEA:33188]
- 1-(9Z-octadecenoyl)-sn-glycero-3-phosphate + (9Z)-octadecenoyl-CoA => CoA + 1,2-di-(9Z-octadecenoyl)-sn-glycero-3-phosphate [RHEA:37132]
- hexadecanoyl-CoA + 1-(9Z-octadecenoyl)-sn-glycero-3-phosphate => 1-(9Z-octadecenoyl)-2-hexadecanoyl-sn-glycero-3-phosphate + CoA [RHEA:37144]
- 1-heptadecanoyl-sn-glycero-3-phosphate + (9Z)-octadecenoyl-CoA => 1-heptadecanoyl-2-(9Z-octadecenoyl)-sn-glycero-3-phosphate + CoA [RHEA:37152]
- (9Z)-octadecenoyl-CoA + 1-octadecanoyl-sn-glycero-3-phosphate => CoA + 1-octadecanoyl-2-(9Z-octadecenoyl)-sn-glycero-3-phosphate [RHEA:37164]
- heptadecanoyl-CoA + 1-(9Z-octadecenoyl)-sn-glycero-3-phosphate => CoA + 1-(9Z-octadecenoyl)-2-heptadecanoyl-sn-glycero-3-phosphate [RHEA:37156]
- 1-(9Z-octadecenoyl)-sn-glycero-3-phosphate + (9Z,12Z)-octadecadienoyl-CoA => CoA + 1-(9Z-octadecenoyl)-2-(9Z,12Z-octadecadienoyl)-sn-glycero-3-phosphate [RHEA:37160]
- tetradecanoyl-CoA + 1-(9Z-octadecenoyl)-sn-glycero-3-phosphate => 1-(9Z-octadecenoyl)-2-tetradecanoyl-sn-glycero-3-phosphate + CoA [RHEA:37172]
- 1-(9Z-octadecenoyl)-sn-glycero-3-phosphate + pentadecanoyl-CoA => CoA + 1-(9Z-octadecenoyl)-2-pentadecanoyl-sn-glycero-3-phosphate [RHEA:37176]
- 1-(9Z-octadecenoyl)-sn-glycero-3-phosphate + nonadecanoyl-CoA => 1-(9Z-octadecenoyl)-2-nonadecanoyl-sn-glycero-3-phosphate + CoA [RHEA:37596]
- (9Z)-octadecenoyl-CoA + 1-hexadecanoyl-sn-glycero-3-phosphocholine => CoA + 1-hexadecanoyl-2-(9Z-octadecenoyl)-sn-glycero-3-phosphocholine [RHEA:35992]
- 1-O-hexadecyl-sn-glycero-3-phosphocholine + acetyl-CoA => CoA + 1-O-hexadecyl-2-acetyl-sn-glycero-3-phosphocholine [RHEA:37720]